Orai1 (MGI:MGI:1925542)
GO-CAM causal activity model. Organism: Mus musculus.

Annotated activities:
- Orai1 acts causally upstream of or within obsolete calcium-mediated signaling using extracellular calcium source [PMID 30573509]
- Orai1 acts causally upstream of or within calcium-ion regulated exocytosis (occurs in Weibel-Palade body; occurs in endothelial cell; input Vwf) [PMID 30573509]
- Orai1 acts causally upstream of or within mammary gland epithelium development [PMID 23840669]
- Orai1 acts causally upstream of or within store-operated calcium entry [PMID 17343823]
- Orai1 acts causally upstream of or within calcium ion import [PMID 23840669]
- Orai1 has protein binding; input Stim1 [PMID 17343823]
- Orai1 has protein binding; input Atp2c2; occurs in mammary gland [PMID 23840669]
- Orai1 has store-operated calcium channel activity; part of store-operated calcium entry [PMID 30573509]
Other statements:
- Orai1 (located in basolateral plasma membrane) [PMID 23840669]
- Orai1 (located in cell periphery) [PMID 30573509]
- Orai1 (located in membrane) [PMID 17343823]